L-threonine biosynthesis in Prochlorococcus marinus subsp. pastoris (strain CCMP1986 / NIES-2087 / MED4)

Class: Amino-acid biosynthesis

Sub-pathway: L-threonine from L-aspartate
Step 4 of 5: Homoserine kinase, gene thrB (PMM0595), UniProt Q7V289, EC 2.7.1.39
  L-homoserine + ATP = O-phospho-L-homoserine + ADP + H(+) [RHEA:13985]
  Location: Cytoplasm
  Evidence for the pathway: by sequence model
